MNXR163326: Sinkdxyl5p

Reaction: 1-deoxy-D-xylulose 5-phosphate [side 1] = 1-deoxy-D-xylulose 5-phosphate [side 2]
Mass and charge balanced. Transport between compartments.
Compounds:
- 1-deoxy-D-xylulose 5-phosphate (MNXM622; chebi:57792), C5H9O7P, charge -2, SMILES CC(=O)[C@@H](O)[C@H](O)COP(=O)([O-])[O-]

The same reaction in each source database:
- BiGG SK_dxyl5p_c (Sinkdxyl5p): 1-deoxy-D-xylulose 5-phosphate [model boundary] = 1-deoxy-D-xylulose 5-phosphate [cytosol]
- BiGG dxyl5ptc (1-deoxy-D-xylulose5-phosphate apicoplast transport): 1-deoxy-D-xylulose 5-phosphate [chloroplast] = 1-deoxy-D-xylulose 5-phosphate [cytosol]
